Organism: Pseudomonas aeruginosa PAO1
Source: PAMDB

Proteins
Biosynthetic arginine decarboxylase (speA, PA4839)

Metabolites
L-arginine; H+; CO2; agmatine

Pathway: arginine dependent acid resistance (PWY0-1299)